EC 2.4.1.70: poly(ribitol-phosphate) alpha-N-acetylglucosaminyltransferase

Other names: poly(ribitol-phosphate) N-acetylglucosaminyltransferase; UDP acetylglucosamine-poly(ribitol phosphate) acetylglucosaminyltransferase
Class: Transferases (EC 2.-.-.-) > Glycosyltransferases (EC 2.4.-.-) > Hexosyltransferases (EC 2.4.1.-)
Reaction catalysed:
- 4-O-[(D-ribitylphospho)(n)-di{(2R)-glycerylphospho}]-N-acetyl-beta-D-mannosaminyl-(1->4)-N-acetyl-alpha-D-glucosaminyl di-trans,octa-cis-undecaprenyl diphosphate + n UDP-N-acetyl-alpha-D-glucosamine = 4-O-([2-N-acetyl-alpha-D-glucosaminyl-1-D-ribitylphospho](n)-di{[2R]-1-glycerylphospho})-N-acetyl-beta-D-mannosaminyl-(1->4)-N-acetyl-alpha-D-glucosaminyl di-trans,octa-cis-undecaprenyl diphosphate + n UDP + n H(+)
Rhea reactions: 4-O-[(D-ribitylphospho)(n)-di{(2R)-glycerylphospho}]-N-acetyl-beta-D-mannosaminyl-(1->4)-N-acetyl-alpha-D-glucosaminyl di-trans,octa-cis-undecaprenyl diphosphate + n UDP-N-acetyl-alpha-D-glucosamine = 4-O-([2-N-acetyl-alpha-D-glucosaminyl-1-D-ribitylphospho](n)-di{[2R]-1-glycerylphospho})-N-acetyl-beta-D-mannosaminyl-(1->4)-N-acetyl-alpha-D-glucosaminyl di-trans,octa-cis-undecaprenyl diphosphate + n UDP + n H(+) (RHEA:21012)
Comments:
- Involved in the biosynthesis of poly(ribitol phosphate) teichoic acids in the cell wall of the bacterium Staphylococcus aureus.
- This enzyme adds an N-acetyl-alpha-D-glucosamine to the hydroxyl group at the 2 position of the ribitol phosphate units. cf. EC 2.4.1.355.
Pathways recorded on its proteins:
- Cell wall biogenesis; poly(ribitol phosphate) teichoic acid biosynthesis (1)

Swiss-Prot proteins (1 in 1 organisms):
- Staphylococcus aureus (strain COL): tarM (A0A0H2WWV6)
